N(6)-(D-psicosyl)-L-lysine(in) = N(6)-(D-psicosyl)-L-lysine(out)
Rhea reaction RHEA:28450

Left side:
- N(6)-(D-psicosyl)-L-lysine [psicosyllysine(1+)] (inside): CHEBI:61403; formula C12H25N2O7, charge 1; SMILES [NH3+][C@@H](CCCC[NH2+]CC(=O)[C@H](O)[C@H](O)[C@H](O)CO)C(=O)[O-]
Right side:
- N(6)-(D-psicosyl)-L-lysine [psicosyllysine(1+)] (outside): CHEBI:61403; formula C12H25N2O7, charge 1; SMILES [NH3+][C@@H](CCCC[NH2+]CC(=O)[C@H](O)[C@H](O)[C@H](O)CO)C(=O)[O-]
Reaction SMILES (left to right): [NH3+][C@@H](CCCC[NH2+]CC(=O)[C@H](O)[C@H](O)[C@H](O)CO)C(=O)[O-]>>[NH3+][C@@H](CCCC[NH2+]CC(=O)[C@H](O)[C@H](O)[C@H](O)CO)C(=O)[O-]
Status: approved, transport across a membrane, chemically balanced.
Cross-references: EcoCyc TRANS-RXN0-418; MetaCyc TRANS-RXN0-418

Enzymes curated in Swiss-Prot (2 proteins, 2 organisms):
- Escherichia coli (strain K12): frlA, Probable fructoselysine/psicoselysine transporter FrlA (P45539; physiological direction right-to-left; curator inference; PMID:14641112)
- Escherichia coli O157:H7: frlA, Probable fructoselysine/psicoselysine transporter FrlA (Q8X845; physiological direction right-to-left; by similarity)

Literature: PMID:14641112
